# HIF1AN
Organism: Homo sapiens

Complexes listed under this subunit:
TRPA1, HIF1AN [PDB; PDB:6hc8]
TRPV3, HIF1AN [PDB; PDB:6h9j, PDB:6ha6]